# ADGRG1
Type: protein
Organism: Homo sapiens
Identifier: Q9Y653
Protein name: Adhesion G protein-coupled receptor G1

Curated causal relations that act on it:
1. COL3A1 (Collagen alpha-1(III) chain) up-regulates the activity of ADGRG1 by binding.
  Evidence (PMID 22238662): Using the N-terminal fragment of GPR56 (GPR56(N)) as a probe, we have recently demonstrated that collagen III is the ligand of GPR56 in the developing brain. In this report, we discover a new functional domain in GPR56(N), the ligand binding domain.
2. ADGRG1 (Adhesion G protein-coupled receptor G1) up-regulates the activity of ADGRG1 by cleavage.
  Evidence (PMID 24949629): Like many other adhesion GPCRs, GPR56 is cleaved via a GPCR autoproteolysis-inducing (GAIN) domain into N- and C-terminal fragments (GPR56N and GPR56C);   We demonstrate that ligand binding releases GPR56N from the membrane-bound GPR56C and triggers the association of GPR56C with lipid rafts and RhoA activation.